Relations of Homo sapiens TRIM43 in Comparative Toxicogenomics Database, through Pathway Commons
Pathway Commons computed the links between genes from records about chemicals. Many just mean that two genes share a chemical or a treatment in the cited papers.

TRIM43 is affected by 17beta-estradiol [PMID 23019147]; 2,3,7,8-tetrachlorodibenzodioxine [PMID 22298810]; 2-palmitoylglycerol [PMID 37199045]; 4,4'-sulfonyldiphenol [PMID 31601247]; 5-aza-2'-deoxycytidine [PMID 21856257]; CGP 52608 [PMID 28238834]; atrazine [PMID 22378314]; butanal [PMID 26079696]; folic acid [PMID 21867686]; genistein [PMID 23019147, 26865667]; methylisothiazolinone [PMID 31629900]; paracetamol [PMID 26690555]; propanal [PMID 26079696].
TRIM43 is in a complex with RORA.